Organism: Homo sapiens

Steps (the source gives no order):

1. Nonendonucleolytic RISC binds exactly matching target RNAs
RISCs containing Argonaute-1 (AGO1, EIF2C1), AGO3 (EIF2C3), and AGO4 (EIF2C4) bind to target RNAs by base-pairing between the target RNA and the guide RNA of the RISC. AGO1,3,4 do not possess ribonuclease activity therefore exact matches between the guide and the target do not result in cleavage of the target. Rather, the effect of binding is inhibition of translation followed by decay of the target RNA. Argonaute proteins have been shown to interact with ribosomal proteins and with components of processing bodies (P-bodies) where RNA degradation occurs. Direct interaction between AGO and a TNRC6 protein is required for inhibition of translation and targeting to P-bodies in vivo.
Reaction: TNRC6 (GW182) + RNA (exact match) + Nonendonucleolytic RISC => TNRC6:Nonendonucleolytic RISC:Target RNA (exact match)
Location: cytosol
Where:
  TNRC6 (GW182) = any of TNRC6A, TNRC6B, TNRC6C
  Nonendonucleolytic RISC = any of AGO1:miRNA, AGO1:siRNA, AGO3:miRNA, AGO3:siRNA, AGO4:miRNA, AGO4:siRNA
  AGO1:miRNA = complex of miRNA, AGO1
  AGO1:siRNA = complex of siRNA, AGO1
  AGO3:miRNA = complex of AGO3, miRNA
  AGO3:siRNA = complex of siRNA, AGO3
  AGO4:miRNA = complex of AGO4, miRNA
  AGO4:siRNA = complex of AGO4, siRNA
  TNRC6:Nonendonucleolytic RISC:Target RNA (exact match) = complex of TNRC6 (GW182), RNA (exact match), Nonendonucleolytic RISC
References, PMID: 17128271, 17632058, 16284623, 16289642
Follows, from another pathway: Dicer cleaves pre-miRNA to yield duplex miRNA; Dicer cleaves double-stranded RNA to yield double-stranded siRNA

2. RISC binds inexactly matching target RNAs
RISCs can bind target RNAs that do not exactly match the guide RNA carried by an Argonaute. Binding is especially dependent on base-pairing between the target RNA and the eight 5' nucleotides of the guide RNA (miRNA or siRNA). After binding, Argonaute-1 (AGO1, EIF2C1), AGO3 (EIF2C3), and AGO4 (EIF2C4) are incapable of cleavage in all cases. AGO2 is capable of cleaving the target RNA but not if mismatches exist in the middle of the guide (centered about 10 nucloetides from the 5' end of the guide RNA). In the absence of cleavage the target RNA remains bound by the RISC, which inhibits translation of the target RNA and causes the RNA to enter the decay pathway. In vivo, inhibition of translation requires interaction of AGO with a TNRC6 protein and MOV10. The phosphoinositide-3 kinase/mTOR pathway increases expression of GW182, a TNRC6 protein, which increases the portion of AGO:miRNA in high molecular weight complexes with mRNA.
Reaction: TNRC6 (GW182) + RNA (inexact match) + RISC => TNRC6:RISC:Target RNA (inexact match)
Location: cytosol
Where:
  RISC = any of Endonucleolytic RISC, Nonendonucleolytic RISC
  Endonucleolytic RISC = any of AGO2:miRNA, AGO2:siRNA
  AGO2:miRNA = complex of AGO2, miRNA
  AGO2:siRNA = complex of siRNA, AGO2
  TNRC6:RISC:Target RNA (inexact match) = complex of TNRC6 (GW182), RNA (inexact match), RISC
References, PMID: 18978028, 15014042, 26140367, 18461144, 17632058, 25359968, 19470757, 25568082, 28781232, 17128271, 24043833, 19398495, 16284623, 19383768, 16289642
Follows, from another pathway: Removal of miRNA passenger strand; C3PO hydrolyzes cleaved passenger strand

3. Endonucleolytic RISC hydrolyzes target RNAs
Human Argonaute-2 (AGO2, EIF2C2) possesses ribonucleolytic activity in its PIWI domain and cleaves target RNAs that are exactly complementary to the guide RNA at a location around 10 nucleotides from the 5' end of the match with the guide RNA. The products of cleavage have a 5' phosphate and a 3' hydroxyl group. Both complexes containing siRNAs and miRNAs are capable of cleavage. Although Argonaute proteins interact with many other proteins, the complex of AGO2 and the guide RNA are sufficient to direct cleavage of target RNAs in vitro. In vivo, cleavage requires interaction of AGO2 with a TNRC6 protein and MOV10.
Reaction: RNA (exact match) => 2 Cleaved RNA with 5' Phosphate and 3' Hydroxyl
Location: cytosol
Catalysed by: Endonucleolytic RISC, RNA endonuclease activity (active unit: AGO2)
References, PMID: 15284456, 18978028, 26140367, 12154197, 15800637, 17632058, 19470757, 15260970, 16289642
Follows, from another pathway: C3PO hydrolyzes cleaved passenger strand

Members (7): AGO1, AGO2, AGO3, AGO4, TNRC6A, TNRC6B, TNRC6C

These steps make up the pathway: Post-transcriptional silencing by small RNAs
Reactome R-HSA-426496; GO: regulatory ncRNA-mediated post-transcriptional gene silencing (GO:0035194)

Part of: Gene Silencing by RNA

Small RNAs act with components of the RNA-induced silencing complex (RISC) to post-transcriptionally repress expression of mRNAs (reviewed in Nowotny and Yang 2009, Chua et al. 2009). Two mechanisms exist: 1) cleavage of target RNAs by complexes containing Argonaute2 (AGO2, EIF2C2) and a guide RNA that exactly matches the target mRNA and 2) inhibition of translation of target RNAs by complexes containing AGO2 and an inexactly matching guide RNA or by complexes containing a nonendonucleolytic Argonaute (AGO1 (EIF2C1), AGO3 (EIF2C3), or AGO4 (EIF2C4)) and a guide RNA of exact or inexact match. Small interfering RNAs (siRNAs) and microRNAs (miRNAs) can serve as guide RNAs in both types of mechanism.
RNAi also appears to direct chromatin modifications that cause transcriptional gene silencing (reviewed in Verdel et al. 2009).
References, PMID: 19477631, 17197185, 19330724, 12154197, 19239886, 16510870, 17632058, 26077373, 19412884, 15284456, 18692607, 17128271, 17560368, 19174539, 15260970